Reaction: NADH (MNXM10) + H(+) (MNXM1) + 2-chlorobenzoate (MNXM3458) + O2 (MNXM735438) = CO2 (MNXM13) + catechol (MNXM731896) + chloride (MNXM735978) + NAD(+) (MNXM8)
Mass and charge balanced.
Compounds:
- NADH (MNXM10; chebi:57945), C21H27N7O14P2, charge -2, SMILES NC(=O)C1=CN([C@@H]2O[C@H](COP(=O)([O-])OP(=O)([O-])OC[C@H]3O[C@@H](N4C=NC5=C4N=CN=C5N)[C@H](O)[C@@H]3O)[C@@H](O)[C@H]2O)C=CC1
- H(+) (MNXM1; mnx:PROTON), H, charge 1, SMILES [H+]
- 2-chlorobenzoate (MNXM3458; chebi:28303), C7H4ClO2, charge -1, SMILES O=C([O-])C1=C(Cl)C=CC=C1
- O2 (MNXM735438; chebi:15379), O2, charge 0, SMILES O=O
- CO2 (MNXM13; chebi:16526), CO2, charge 0, SMILES O=C=O
- catechol (MNXM731896; chebi:18135), C6H6O2, charge 0, SMILES OC1=CC=CC=C1O
- chloride (MNXM735978; chebi:17996), Cl, charge -1, SMILES [Cl-]
- NAD(+) (MNXM8; chebi:57540), C21H26N7O14P2, charge -1, SMILES NC(=O)C1=CC=C[N+]([C@@H]2O[C@H](COP(=O)([O-])OP(=O)([O-])OC[C@H]3O[C@@H](N4C=NC5=C4N=CN=C5N)[C@H](O)[C@@H]3O)[C@@H](O)[C@H]2O)=C1

The same reaction in each source database:
- KEGG: 2-Chlorobenzoate + Oxygen + NADH <=> Cl- + Catechol + NAD+ + CO2
- MetaCyc: 2-chlorobenzoate + dioxygen + NADH + H+ => catechol + chloride + CO2 + NAD+
- Rhea: 2-chlorobenzoate + NADH + O2 + H(+) = catechol + chloride + CO2 + NAD(+)
- ModelSEED: NADH + O2 + H+ + 2-Chlorobenzoate = NAD + CO2 + Catechol + Cl-

Names: 2-chlorobenzoate,NADH:oxygen oxidoreductase (1,2-hydroxylating, dechlorinating, decarboxylating); 2-chlorobenzoate 1,2-dioxygenase; 2-halobenzoate 1,2-dioxygenase; R01033
EC numbers: 1.14.12.13 (2-halobenzoate 1,2-dioxygenase)
Source identifiers: KEGG R01033, MetaCyc 2-CHLOROBENZOATE-12-DIOXYGENASE-RXN, Rhea 21652, ModelSEED rxn05924
MetaNetX MNXR106799
